Caption: Exploiting the hypoxia response pathway for CAR-T therapy. (A) Expanding CAR-T cells ex vivo under reduced oxygen concentrations (1–5% O2) might support the enrichment of memory-like T cells, a process mediated by S-2HG. (B) CAR expression can be gradually modulated by increasing levels of HIF-1α in T cells, generating a hypoxia-responsive CAR-T with increased CAR expression in hypoxic tumors and reduced CAR expression in the periphery. (C) Selection of TAAs that are upregulated under hypoxic conditions in solid tumors might limit off-tumor CAR-T cell activity. HIF-1α, Hypoxia-inducible factor 1 alpha; S-2HG, S-2-hydroxyglutarate; TAA, tumor associated antigen.
Paper: CAR-T Cells Hit the Tumor Microenvironment: Strategies to Overcome Tumor Escape. Alba Rodriguez-Garcia, et al. Front Immunol. 2020;11:1109. PMC7311654, F1
Pathway figure: Exploiting the hypoxia response pathway for CAR-T therapy
